Relations of Homo sapiens TRPM2 in HumanCyc, through Pathway Commons
These relations were computed from reaction records, so a cited paper may support only one of the underlying steps.

TRPM2 catalyses a step that follows the step catalysed by ADPRH; ADPRS; BST1; CD38 [PMID 8253715]; PARG.
TRPM2 catalyses a step that precedes the step catalysed by AK1; AK2; AK3; AK4; AK5 [PMID 10215863]; AK7; AK8; AMPD1; AMPD2 [PMID 7646062, 15646034]; AMPD3; NT5C1A [PMID 8967393, 11133996]; NT5C1B; NT5C2; NT5C3A; NT5E; PUS3; PUS7; TRUB1.
TRPM2 controls consumption of ADP-D-ribose(2-).
TRPM2 controls production of D-ribofuranose 5-phosphate(2-); adenosine 5'-monophosphate(2-).